A compound

## Properties
* Formula: C8H13NO6
* Exact mass: 219.0743
* Mol weight: 219.19

Name of this compound: N-Acetyl-D-mannosaminolactone
KEGG compound C03776

## Cross-references
* PubChem: 6529
* ChEBI: 28110
* J-GLOBAL: J2.748.223F
